Pathway figure: Mechanism of intestinal dysplasia
Paper: Intestinal inflammation and stem cell homeostasis in aging Drosophila melanogaster. Arshad Ayyaz, et al. Front Cell Infect Microbiol. 2013;3:98. PMC3863754, F2
Possible Drosophila melanogaster genes, matched automatically to the figure's text: PGRP-LF, Duox, pirk, imd, Rel, PGRP-LC

Caption: Mechanism of intestinal dysplasia. Under normal homeostatic conditions, activity of Immune deficiency (IMD) pathway is tightly regulated by multiple factors. This ensures moderate innate immune response sufficient to keep intestinal microbes in check while preventing excessive immune activation. In an aging intestine, however, loss of these regulatory mechanisms leads to chronic inflammation and dysbiosis, which results in dysplasia and disruption of tissue homeostasis. Dual oxidase (Duox), reactive oxygen species (ROS), peptidoglycan (PGRP), Relish (Rel), poor Imd response upon knock-in (PIRK), antimicrobial peptides (AMP).
